Sirolimus
Danio rerio, Comparative Toxicogenomics Database, MeSH D020123

Interactions in context:
- Sirolimus inhibits the reaction [HRAS protein mutant form results in increased expression of DRE-MIR-21-2 mRNA] (PMID 30619488)

Effects on cell and tissue processes:
- Sirolimus inhibits the reaction [tris(1,3-dichloro-2-propyl)phosphate results in decreased hatching], in Embryo, Nonmammalian (PMID 29605586)
- Sirolimus promotes the reaction [tris(1,3-dichloro-2-propyl)phosphate results in increased protein lipidation involved in autophagosome assembly], in Embryo, Nonmammalian (PMID 29605586)
- Sirolimus results in increased protein lipidation involved in autophagosome assembly, in Embryo, Nonmammalian (PMID 29605586)
